# Sodium benzoate (JP19/NF)
KEGG drug D02277

[Properties]
Formula: C7H5O2. Na
Exact mass: 144.0187
Mol weight: 144.10

[Efficacy]
Antihyperammonemic, Pharmaceutic aid (antifungal)

[Classification]
Anatomical Therapeutic Chemical (ATC) classification > A ALIMENTARY TRACT AND METABOLISM > A16 OTHER ALIMENTARY TRACT AND METABOLISM PRODUCTS > A16A OTHER ALIMENTARY TRACT AND METABOLISM PRODUCTS > A16AX Various alimentary tract and metabolism products > A16AX11 Sodium benzoate
Therapeutic category of drugs in Japan > 7  Agents not mainly for therapeutic purpose > 71  Dispensing medicines > 719  Miscellaneous > 7190  Miscellaneous
Risk category of Japanese OTC drugs > Designated second-class OTC drugs > Inorganic and organic chemicals > Benzoic acid
Risk category of Japanese OTC drugs > Second-class OTC drugs > Inorganic and organic chemicals > Benzoic acid
Drugs listed in the Japanese Pharmacopoeia > Chemicals

[Comment]
Therapeutic category: 7190
ATC code: A16AX11
Product: D02277<JP>
Product (mixture): D02409<JP> D10205<US>

[Cross-references]
CAS: 532-32-1
PubChem: 7849336
ChEBI: 113455
LigandBox: D02277
J-GLOBAL: J3.287E
